A compound

Properties
- Formula: C16H17NO4
- Exact mass: 287.1158
- Mol weight: 287.31

This compound is Brunsvigine.
KEGG compound C08519
Also called: (-)-Brunsvigine; 3alpha-Pancracine

Cross-references
- CAS: 1354-81-0
- PubChem: 10712
- KNApSAcK: C00001563
- NIKKAJI: J512.173F
